clothianidin
Oryctolagus cuniculus, Comparative Toxicogenomics Database, MeSH C480342

Interactions in context:
- ACOX1 protein results in decreased activity of clothianidin (PMID 16153789)
